A KEGG ortholog group

Pathways:
Ribosome (map03010)

Functional classification:
KEGG Orthology (KO) > Brite Hierarchies > Protein families: genetic information processing > Ribosome
Ribosome > Ribosomal proteins > Mitochondria/ Chloroplast > Large subunit
Ribosome > Ribosomal proteins > Bacteria > Large subunit
Ribosomal proteins [br01610.html] > Ribosomal proteins in prokaryotes and eukaryotes

The ortholog described above: large subunit ribosomal protein L17
KEGG ortholog K02879
Symbol: RP-L17, MRPL17, rplQ

Genes in model organisms:
Homo sapiens (human): MRPL17
Mus musculus (house mouse): Mrpl17
Drosophila melanogaster (fruit fly): mRpL17
Caenorhabditis elegans (nematode): mrpl-17
Saccharomyces cerevisiae (budding yeast): MRPL8
Arabidopsis thaliana (thale cress): AT3G54210, AT5G09770, AT5G64650
Escherichia coli K-12 MG1655: rplQ
Bacillus subtilis subsp. subtilis 168: rplQ
Rattus norvegicus (rat): Mrpl17
Danio rerio (zebrafish): mrpl17
Schizosaccharomyces pombe (fission yeast): mrpl8
Oryza sativa japonica (Japanese rice): 4327382, 4334555, 4339018
Mycobacterium tuberculosis H37Rv: rplQ
Pseudomonas aeruginosa PAO1: rplQ
Synechocystis sp. PCC 6803: rpl17

Cross-references:
COG: COG0203
GO: 0005762 0022625

References:
Arnold RJ and Reilly JP. Observation of Escherichia coli ribosomal proteins and their posttranslational modifications by mass spectrometry. Anal Biochem 269:105-12 (1999) doi:10.1006/abio.1998.3077
